Organism: Arabidopsis thaliana (Mouse-ear cress)

Sub-pathway: D-glucuronate from myo-inositol
Step 1 of 1: Inositol oxygenase 1, gene MIOX1 (At1g14520), UniProt Q8L799, EC 1.13.99.1
  myo-inositol + O2 => D-glucuronate + H2O + H(+) [RHEA:23696] PMID:15660207
  Cofactors: Fe cation
  Location: Cytoplasm
  Function: Catalyzes the oxygenative cleavage of myo-inositol to D-glucuronate. Involved in the biosynthesis of UDP-glucuronic acid (UDP-GlcA), providing nucleotide sugars for cell-wall polymers. May be also involved in plant ascorbate biosynthesis.
Step 1 of 1: Inositol oxygenase 2, gene MIOX2 (At2g19800), UniProt O82200, EC 1.13.99.1
  myo-inositol + O2 = D-glucuronate + H2O + H(+) [RHEA:23696] PMID:15660207
  Cofactors: Fe cation
  Location: Cytoplasm
Step 1 of 1: Inositol oxygenase 4, gene MIOX4 (At4g26260), UniProt Q8H1S0, EC 1.13.99.1
  myo-inositol + O2 => D-glucuronate + H2O + H(+) [RHEA:23696] PMID:14976233
  Cofactors: Fe cation
  Location: Cytoplasm
  Function: Catalyzes the oxygenative cleavage of myo-inositol to D-glucuronate. Involved in the biosynthesis of UDP-glucuronic acid (UDP-GlcA), providing nucleotide sugars for cell-wall polymers. May be also involved in plant ascorbate biosynthesis.
Step 1 of 1: Inositol oxygenase 5, gene MIOX5 (At5g56640), UniProt Q9FJU4, EC 1.13.99.1
  myo-inositol + O2 = D-glucuronate + H2O + H(+) [RHEA:23696]
  Cofactors: Fe cation
  Location: Cytoplasm

Pathway: myo-inositol degradation into D-glucuronate (polyol metabolism) in Arabidopsis thaliana (Mouse-ear cress).
